Diethylhexyl Phthalate
Mytilus galloprovincialis, Comparative Toxicogenomics Database, MeSH D004051

Diethylhexyl Phthalate results in increased expression of protein:
- CAT (PMID 12101783)

Diethylhexyl Phthalate results in decreased expression of protein:
- SOD2 (PMID 12101783)
